# NPC1 (NPC intracellular cholesterol transporter 1, O15118), Homo sapiens

Lipid metabolism enzyme curated in SwissLipids (SLP:000000478). Curated reactions: 1.

- cholesterol => cholesterol [RHEA:39748]